MNXR121174: acetyl-CoA C-acyltransferase

Reaction: acetyl-CoA + (3Z)-decenoyl-CoA = 3-oxo-(5Z)-dodecenoyl-CoA + CoA
Mass and charge balanced.
EC numbers: 2.3.1.16 (acetyl-CoA C-acyltransferase)

The same reaction in each source database:
- MetaCyc RXN-17799: (3Z)-dec-3-enoyl-CoA + acetyl-CoA <= 3-oxo-(5Z)-dodecenoyl-CoA + coenzyme A
- ModelSEED rxn45041: Acetyl-CoA + (3Z)-dec-3-enoyl-CoA = CoA + 3-oxo-(5Z)-dodecenoyl-CoA
